integrin alpha M
KEGG ortholog K06461
Symbol: ITGAM, CD11b

[Pathways]
- Rap1 signaling pathway (map04015)
- Phagosome (map04145)
- Cell adhesion molecules (map04514)
- IgSF CAM signaling (map04517)
- Integrin signaling (map04518)
- Complement and coagulation cascades (map04610)
- Neutrophil extracellular trap formation (map04613)
- Hematopoietic cell lineage (map04640)
- Leukocyte transendothelial migration (map04670)
- Regulation of actin cytoskeleton (map04810)
- Pertussis (map05133)
- Legionellosis (map05134)
- Leishmaniasis (map05140)
- Amoebiasis (map05146)
- Staphylococcus aureus infection (map05150)
- Tuberculosis (map05152)
- Transcriptional misregulation in cancer (map05202)
- Acute myeloid leukemia (map05221)

[Functional classification]
- KEGG Orthology (KO) > Brite Hierarchies > Protein families: genetic information processing > Membrane trafficking
- KEGG Orthology (KO) > Brite Hierarchies > Protein families: signaling and cellular processes > Exosome
- KEGG Orthology (KO) > Brite Hierarchies > Protein families: signaling and cellular processes > Cell adhesion molecules
- KEGG Orthology (KO) > Brite Hierarchies > Protein families: signaling and cellular processes > CD molecules
- KEGG Orthology (KO) > Brite Hierarchies > Protein families: signaling and cellular processes > Glycosaminoglycan binding proteins
- Membrane trafficking > Endocytosis > Phagocytosis > Integrins (complement receptors)
- Exosome > Exosomal proteins > Exosomal proteins of haemopoietic cells  (B-cell, T-cell, DC-cell, reticulocyte, and mast cell)
- Cell adhesion molecules > Integrins > Integrin alpha subunits
- CD molecules > Proteins
- Glycosaminoglycan binding proteins > Heparan sulfate / Heparin > Adhesion molecules of cell surface

[Genes in model organisms]
- Homo sapiens (human): ITGAM
- Mus musculus (house mouse): Itgam
- Rattus norvegicus (rat): Itgam
- Danio rerio (zebrafish): itgam.1, LOC141376742

[References]
- Corbi AL et al. The human leukocyte adhesion glycoprotein Mac-1 (complement receptor type 3, CD11b) alpha subunit. Cloning, primary structure, and relation to the integrins, von Willebrand factor and factor B. J Biol Chem 263:12403-11 (1988) PMID:2457584
- Ding C et al. Integrin CD11b negatively regulates BCR signalling to maintain autoreactive B cell tolerance. Nat Commun 4:2813 (2013) doi:10.1038/ncomms3813
